CCDC87
Organism: Homo sapiens
Identifier: Q9NVE4
Protein name: Coiled-coil domain-containing protein 87

Regulation collected from pathway and interaction resources:
Binding partners, no direction known: KASH5 [HPRD, SPIKE; PMID 16189514]

Intercellular roles and location: intracellular